Reaction: PMF [side 1] + D-arabinose [side 2] = PMF [side 2] + D-arabinose [side 1]
Mass and charge balanced. Transport between compartments.
Compounds:
- PMF (MNXM01; mnx:PMF), H, charge 1, SMILES [H+]
- D-arabinose (MNXM544; chebi:46994), C5H10O5, charge 0, SMILES OC1OC[C@@H](O)[C@@H](O)[C@@H]1O

The same reaction in each source database:
- BiGG: H+ [cytosol] + D Arabinose C5H10O5 [periplasm] = H+ [periplasm] + D Arabinose C5H10O5 [cytosol]

Names: D-arabinose transport via proton antiport (periplasm)

Source identifiers: BiGG DARBt3ipp
MetaNetX MNXR97149
